Members of one enzyme class:

- cyclic dehypoxanthinyl futalosine synthase. dehypoxanthine futalosine + S-adenosyl-L-methionine = cyclic dehypoxanthinylfutalosinate + 5'-deoxyadenosine + L-methionine + H(+)
- dichlorochromopyrrolate synthase. 2 3-(7-chloroindol-3-yl)-2-iminopropanoate + H2O2 = dichlorochromopyrrolate + NH4(+) + 2 H2O + H(+)
- anaerobic magnesium-protoporphyrin IX monomethyl ester cyclase. Mg-protoporphyrin IX 13-monomethyl ester + 3 S-adenosyl-L-methionine + H2O = 3,8-divinyl protochlorophyllide a + 3 5'-deoxyadenosine + 3 L-methionine + 4 H(+)
- PqqA peptide cyclase. [PQQ precursor protein] + S-adenosyl-L-methionine = E-Y cross-linked-[PQQ precursor protein] + 5'-deoxyadenosine + L-methionine + H(+)
- tetraether lipid synthase. (1) 2 archaetidylglycerol + 2 AH2 + 4 S-adenosyl-L-methionine = glycerol dibiphytanyl glycerol tetraether glycerophospholipid + 4 5'-deoxyadenosine + 4 L-methionine + 2 A + 4 H(+). (2) archaetidylglycerol + AH2 + 2 S-adenosyl-L-methionine = macrocyclic archaetidylglycerol + 2 5'-deoxyadenosine + 2 L-methionine + A + 2 H(+)

These make up enzyme class EC 1.21.98.-: Oxidoreductases > Catalyzing the reaction X-H + Y-H = 'X-Y' > With other, known acceptors.
